Hairy Roots as Producers of Coumarins, Lignans, and Xanthones
Hairy Roots as Producers of Coumarins, Lignans, and Xanthones. Janusz Malarz, et al. Molecules. 2025 Sep;30(17). PMC12430439, F5

A simplified scheme of the lignan biosynthesis pathway showing the route of synthesis of furofuran lignans (pinoresinol, piperitol, sesamin, sesamolin, and others), tetrahydrofuran lignans (lariciresinol, clemastanin B), dibenzylbutane lignans (secoisolariciresinol), dibenzylbutyrolactone lignans (matairesinol, arctigenin, pluviatolide, yatein), and aryltetralin lignans (justicidin B, podophyllotoxin, and its derivatives). DIR, dirigent protein; PLR, pinoresinol reductase; UGT, glucosyltransferase; DOP6H, deoxypodophyllotoxin-6-hydroxylase; DOP7H, deoxypodophyllotoxin-7-hydroxylase
